Organism: Homo sapiens

Regulation collected from pathway and interaction resources:
- ZBTB16 (Zinc finger and BTB domain-containing protein 16) acts on [this gene product] [SPIKE; PMID 12802276]
- AR (Androgen receptor) regulates transcription of [this gene product] [HTRIdb; PMID 20610535]
- GATA1 (Erythroid transcription factor) induces transcription of [this gene product] [ExTRI, NTNU.Curated, TFactS; PMID 7876223]
- Binding partners, no direction known: TNKS2 [HINT, IntAct; PMID 12080061, 35016035, 22153077]

Intercellular roles and location: intracellular

Target: HOXB2
Identifier: P14652
Protein name: Homeobox protein Hox-B2